AMP biosynthesis via de novo pathway in Lactobacillus delbrueckii subsp. bulgaricus (strain ATCC 11842 / DSM 20081 / BCRC 10696 / JCM 1002 / NBRC 13953 / NCIMB 11778 / NCTC 12712 / WDCM 00102 / Lb 14)

Class: Purine metabolism

Sub-pathway: AMP from IMP
Step 1 of 2: Adenylosuccinate synthetase, gene purA (Ldb0291), UniProt Q1GBV4, EC 6.3.4.4
  IMP + L-aspartate + GTP = N(6)-(1,2-dicarboxyethyl)-AMP + GDP + phosphate + 2 H(+) [RHEA:15753]
  Cofactors: Mg(2+)
  Location: Cytoplasm
  Function: Plays an important role in the de novo pathway of purine nucleotide biosynthesis. Catalyzes the first committed step in the biosynthesis of AMP from IMP.
  Evidence for the pathway: by sequence model
